Organism: Homo sapiens
Category: Metabolite Pathway / Drug Action

Reactions and transport:
1. Adenosine triphosphate => Adenosine monophosphate + Pyrophosphate

Regulation:
Inhibition (-): Bacterial Ribosome (rplS) [Cytoplasm]; Clindamycin [Cytoplasm]; Clindamycin inhibits Bacterial Ribosome

Linked pathways:
Clindamycin inhibits Bacterial Ribosome

Proteins:
Bacterial Ribosome (rplS, P0A7K6)

Metabolites:
Adenosine monophosphate; Adenosine triphosphate; Clindamycin; Pyrophosphate

Description:
Clindamycin is a natural antibiotic that produced by Streptomyces lincolnensis, which can be used for treating various bacterial infections by binding and inhibiting 23S portion of 50S subunit of ribosomes. Blocking the portion of ribosome can prevent transpeptidase reaction that will elongate peptide chain. Clindamycin has a bacteriostatic effect. It is used primarily to treat infections caused by susceptible anaerobic bacteria, including infections of the respiratory tract, skin and soft tissue infections, and peritonitis. In patients with hypersensitivity to penicillins, clindamycin may be used to treat infections caused by susceptible aerobic bacteria as well. Clindamycin may also be used in combination with chloroquine and quinine to treat malaria caused by Pasmodium falciparum. It is commonly used as a topical treatment for acne, and can be useful against some methicillin-resistant Staphylococcus aureus (MRSA) infections. Clindamycin may also be used to treat bone and joint infections, particularly those caused by Staphylococcus aureu

Pathway: Clindamycin Action Pathway (SMP0000249, PW000347)